Lipoprotein biosynthesis (diacylglyceryl transfer) in Yersinia pestis (strain Pestoides F)

Class: Protein modification

Member: Phosphatidylglycerol--prolipoprotein diacylglyceryl transferase, gene lgt (YPDSF_1703), UniProt A4TLC6, EC 2.5.1.145
  L-cysteinyl-[prolipoprotein] + a 1,2-diacyl-sn-glycero-3-phospho-(1'-sn-glycerol) = an S-1,2-diacyl-sn-glyceryl-L-cysteinyl-[prolipoprotein] + sn-glycerol 1-phosphate + H(+) [RHEA:56712]
  Location: Cell inner membrane; Multi-pass membrane protein
  Function: Catalyzes the transfer of the diacylglyceryl group from phosphatidylglycerol to the sulfhydryl group of the N-terminal cysteine of a prolipoprotein, the first step in the formation of mature lipoproteins.
  Evidence for the pathway: by sequence model
